Sulindac
KEGG compound C01531

## Properties
Formula: C20H17FO3S
Exact mass: 356.0882
Mol weight: 356.41

## Comment
Same as: D00120

## Cross-references
CAS: 38194-50-2
PubChem: 4693
ChEBI: 9352
J-GLOBAL: J3.501G
